Reaction: Chondroitin sulfate C (GalNAc6S-GlcA), degradation product 4 + H2O = N-acetyl-D-galactosamine + Chondroitin sulfate C (GalNAc6S-GlcA), degradation product 5
Not balanced or not checked.
Compounds:
- Chondroitin sulfate C (GalNAc6S-GlcA), degradation product 4 (MNXM10944; biggM:cs_c_deg4)
- H2O (WATER; mnx:WATER), H2O, charge 0, SMILES [H]O[H]
- N-acetyl-D-galactosamine (MNXM1105933; chebi:28037), C8H15NO6, charge 0, SMILES CC(=O)N[C@H]1C(O)O[C@H](CO)[C@H](O)[C@@H]1O
- Chondroitin sulfate C (GalNAc6S-GlcA), degradation product 5 (MNXM7173; biggM:cs_c_deg5)

The same reaction in each source database:
- BiGG: N-Acetyl-D-galactosamine + Chondroitin sulfate C (GalNAc6S-GlcA), degradation product 5 = Chondroitin sulfate C (GalNAc6S-GlcA), degradation product 4 + H2O H2O

Names: Beta-N-acetylhexosaminidase, lysosomal

Source identifiers: BiGG NACHEX5ly
MetaNetX MNXR101831
